Organism: Homo sapiens
Source: DisGeNet, disease

Members (12):
- APC, BAX, BCL2, CDKN1A, CDKN1B, CTNNB1, KCNQ1, MUC2, NR1H4, PRKCA, PRKCD, XPA

Category: Intestinal Cancer